Organism: Homo sapiens
Source: Ramilowski location, location

Members (3273):
1. A4GALT, AATK, ABCA1, ABCA12, ABCA4, ABCA7, ABCA8, ABCB1, ABCB11, ABCB4, ABCB5, ABCC1, ABCC10, ABCC11, ABCC12, ABCC2, ABCC3, ABCC4, ABCC5, ABCC6, ABCC8, ABCC9, ABCG1, ABCG2, ABCG5, ABCG8, ABI3BP, ACE, ACE2, ACKR1, ACKR2, ACKR3, ACKR4, ACP2, ACP3, ACVR1, ACVR1B, ACVR1C, ACVR2A, ACVR2B, ACVRL1, ADAM10, ADAM11, ADAM12, ADAM15, ADAM17, ADAM18, ADAM19, ADAM2, ADAM21
2. ADAM22, ADAM23, ADAM28, ADAM29, ADAM30, ADAM33, ADAM7, ADAM8, ADAM9, ADAMTS16, ADCY1, ADCY2, ADCY3, ADCY4, ADCY5, ADCY6, ADCY7, ADCY8, ADCY9, ADCYAP1R1, ADGRA1, ADGRA2, ADGRA3, ADGRB1, ADGRB2, ADGRB3, ADGRD1, ADGRD2, ADGRE1, ADGRE2, ADGRE3, ADGRE5, ADGRF1, ADGRF2P, ADGRF3, ADGRF4, ADGRF5, ADGRG1, ADGRG2, ADGRG3, ADGRG4, ADGRG5, ADGRG6, ADGRG7, ADGRL1, ADGRL2, ADGRL3, ADGRL4, ADGRV1, ADORA1
3. ADORA2A, ADORA2B, ADORA3, ADRA1A, ADRA1B, ADRA1D, ADRA2A, ADRA2B, ADRA2C, ADRB1, ADRB2, ADRB3, ADTRP, AFDN, AGER, AGRN, AGTR1, AGTR2, AHDC1, AIG1, AJAP1, ALCAM, ALG1, ALG10, ALG10B, ALK, ALOX5AP, ALPG, ALPI, ALPL, AMHR2, AMIGO1, AMIGO2, AMIGO3, ANAPC1, ANKH, ANKRD13C, ANO1, ANO10, ANO2, ANO3, ANO4, ANO5, ANO6, ANO7, ANO8, ANO9, ANPEP, ANTXR1, ANTXR2
4. APBA1, APCDD1, APCDD1L, APLNR, APLP1, APLP2, APOLD1, APP, AQP1, AQP10, AQP2, AQP3, AQP4, AQP5, AQP6, AQP7, AQP8, AQP9, AR, AREG, ARHGEF5, ARK2C, ARL6IP1, ARL6IP5, ARL6IP6, ARMCX1, ARMCX3, ARMCX6, ART1, ART3, ART4, ASAH2, ASAH2B, ASGR1, ASGR2, ASIC1, ASIC2, ASIC3, ASIC4, ASIC5, ASPG, ASTN1, ATG9B, ATP10A, ATP10B, ATP10D, ATP11A, ATP11B, ATP11C, ATP12A
5. ATP1A1, ATP1A2, ATP1A3, ATP1A4, ATP1B1, ATP1B2, ATP1B3, ATP2B1, ATP2B2, ATP2B3, ATP2B4, ATP4A, ATP4B, ATP6AP2, ATP6V0A1, ATP6V0A2, ATP6V0A4, ATP6V0C, ATP6V0E1, ATP7A, ATP8B1, ATRAID, ATRN, AVPR1A, AVPR1B, AVPR2, AXL, B4GALNT2, B4GALT1, BACE1, BACE2, BAMBI, BAX, BCAM, BCL2L10, BCL2L13, BDKRB1, BDKRB2, BEND4, BEST1, BEST2, BEST3, BEST4, BIN2, BMPR1A, BMPR1B, BMPR2, BNIP3, BOC, BOK
6. BRI3BP, BRS3, BSCL2, BSG, BSND, BST2, BTC, BTLA, BTN1A1, BTN2A1, BTN2A2, BTN3A1, BTN3A2, BTN3A3, BTNL2, BTNL3, BTNL9, C11orf24, C17orf99, C1GALT1C1, C1QTNF2, C1orf210, C3AR1, C3orf18, C5AR1, C5AR2, C6orf132, C8A, C9, CA12, CA14, CA4, CA9, CABP7, CACFD1, CACHD1, CACNA1B, CACNA1C, CACNA1D, CACNA1F, CACNA1H, CACNA1S, CACNA2D1, CACNA2D2, CACNA2D4, CACNG1, CACNG2, CACNG3, CACNG4, CACNG5
7. CACNG6, CACNG7, CACNG8, CADM1, CADM2, CADM3, CALCR, CALCRL, CALHM1, CALHM3, CALN1, CALY, CANT1, CANX, CASK, CASR, CATSPER1, CATSPER3, CATSPER4, CAV1, CAV2, CAV3, CCKAR, CCKBR, CCNK, CCR1, CCR10, CCR2, CCR3, CCR4, CCR5, CCR6, CCR7, CCR8, CCR9, CCRL2, CD101, CD109, CD14, CD151, CD163, CD163L1, CD164, CD177, CD180, CD19, CD1A, CD1B, CD1C, CD1D
8. CD2, CD200, CD200R1, CD200R1L, CD207, CD209, CD22, CD226, CD24, CD244, CD247, CD248, CD27, CD274, CD276, CD28, CD300A, CD300C, CD300E, CD300LB, CD300LD, CD300LF, CD300LG, CD302, CD320, CD33, CD34, CD36, CD37, CD38, CD3D, CD3E, CD3G, CD4, CD40, CD40LG, CD44, CD46, CD47, CD48, CD5, CD52, CD53, CD55, CD58, CD6, CD63, CD68, CD69, CD7
9. CD70, CD72, CD74, CD79A, CD79B, CD80, CD81, CD82, CD83, CD84, CD86, CD8A, CD8B, CD9, CD93, CD96, CDC42EP1, CDCP1, CDH1, CDH10, CDH11, CDH12, CDH13, CDH15, CDH16, CDH17, CDH18, CDH19, CDH2, CDH20, CDH22, CDH23, CDH24, CDH26, CDH3, CDH4, CDH5, CDH6, CDH7, CDH8, CDH9, CDHR1, CDHR2, CDHR3, CDHR4, CDHR5, CDON, CEACAM1, CEACAM21, CEACAM3
10. CEACAM4, CEACAM5, CEACAM6, CEACAM7, CEACAM8, CELSR1, CELSR2, CELSR3, CFC1, CFC1B, CFTR, CHIC2, CHL1, CHODL, CHRFAM7A, CHRM1, CHRM2, CHRM3, CHRM4, CHRM5, CHRNA1, CHRNA10, CHRNA2, CHRNA3, CHRNA4, CHRNA5, CHRNA6, CHRNA7, CHRNA9, CHRNB1, CHRNB2, CHRNB3, CHRNB4, CHRND, CHRNE, CHRNG, CKAP4, CKLF, CLCA1, CLCA2, CLCN1, CLCN2, CLCN3, CLCN4, CLCN5, CLCN6, CLCN7, CLCNKA, CLCNKB, CLDN1
11. CLDN10, CLDN11, CLDN12, CLDN14, CLDN15, CLDN16, CLDN17, CLDN18, CLDN19, CLDN2, CLDN20, CLDN3, CLDN4, CLDN5, CLDN6, CLDN7, CLDN8, CLDN9, CLDND1, CLEC11A, CLEC12A, CLEC12B, CLEC1A, CLEC1B, CLEC2A, CLEC2B, CLEC2D, CLEC2L, CLEC4A, CLEC4D, CLEC4E, CLEC4F, CLEC4G, CLEC5A, CLEC6A, CLEC7A, CLEC9A, CLECL1P, CLIC1, CLIC4, CLMP, CLN3, CLN6, CLN8, CLSTN1, CLSTN2, CLSTN3, CLTRN, CLXN, CMKLR1
12. CMKLR2, CMTM2, CMTM3, CMTM4, CMTM5, CMTM7, CMTM8, CNEP1R1, CNGA1, CNGA2, CNGA3, CNGA4, CNGB3, CNNM1, CNNM2, CNNM3, CNNM4, CNR1, CNR2, CNST, CNTFR, CNTN1, CNTN2, CNTN3, CNTN4, CNTN5, CNTN6, CNTNAP1, CNTNAP2, COL13A1, COL17A1, COL20A1, COL23A1, COL3A1, COLEC12, COMT, CORIN, CPD, CPNE1, CPNE5, CPNE6, CPNE8, CPNE9, CR1, CR2, CRB1, CRB2, CRB3, CRELD1, CRHR1
13. CRHR2, CRIM1, CRLF2, CRTAM, CSF1, CSF1R, CSF2RA, CSF2RB, CSF3R, CSK, CSPG4, CSPG5, CT83, CTLA4, CTNS, CTXN1, CTXN2, CTXN3, CUZD1, CX3CL1, CX3CR1, CXADR, CXCL16, CXCR1, CXCR2, CXCR3, CXCR4, CXCR5, CXCR6, CYB561D2, CYB5R3, CYBA, CYBB, CYBRD1, CYSLTR1, CYSLTR2, DAG1, DAGLA, DAGLB, DCBLD2, DCC, DCHS1, DCHS2, DCST1, DCST2, DCSTAMP, DCT, DDR1, DDR2, DGCR2
14. DHCR24, DHRS7B, DHX36, DIO3, DISP2, DISP3, DLK1, DLK2, DLL1, DLL3, DLL4, DNAJC5, DNER, DOCK8, DPM3, DPP10, DPP4, DPP6, DRAM1, DRAM2, DRC3, DRD1, DRD2, DRD3, DRD4, DRD5, DSC1, DSC2, DSC3, DSCAM, DSCAML1, DSG1, DSG2, DSG3, DSG4, DUOX1, DUOX2, DUOXA1, DYNAP, DYSF, ECE1, ECE2, ECEL1, ECSCR, EDA, EDA2R, EDAR, EDNRA, EDNRB, EEF1AKMT4
15. EEF1AKMT4-ECE2, EFNA1, EFNA3, EFNA4, EFNA5, EFNB1, EFNB2, EFNB3, EGF, EGFR, ELFN2, ELOVL4, EMCN, EMD, EMP1, EMP2, EMP3, ENG, ENPEP, ENPP1, ENPP2, ENPP3, ENPP4, ENPP5, ENPP6, ENPP7, ENTPD1, ENTPD2, ENTPD3, ENTPD6, ENTPD8, ENTREP3, EPB41L3, EPCAM, EPGN, EPHA1, EPHA10, EPHA2, EPHA3, EPHA4, EPHA5, EPHA6, EPHA7, EPHA8, EPHB1, EPHB2, EPHB3, EPHB4, EPHB6, EPHX1
16. EPOR, ERBB2, ERBB3, ERBB4, EREG, ERG28, ERGIC2, ERMAP, ESAM, ESR1, ESYT1, ESYT2, ESYT3, EVI2A, EVI2B, F11R, F2R, F2RL1, F2RL2, F2RL3, F3, FAAH, FAIM2, FAM117B, FAM171A1, FAM171A2, FAM174B, FAM221A, FAM234A, FAM234B, FAM241A, FAP, FAS, FASLG, FAT1, FAT2, FCAMR, FCAR, FCER1A, FCER1G, FCER2, FCGBP, FCGR1A, FCGR1BP, FCGR2A, FCGR2B, FCGR2C, FCGR3A, FCGR3B, FCGRT
17. FCMR, FCRL1, FCRL2, FCRL3, FCRL4, FCRL5, FCRL6, FCRLA, FCRLB, FER, FER1L5, FES, FFAR1, FFAR2, FFAR3, FFAR4, FGFR1, FGFR2, FGFR3, FGFR4, FGFRL1, FGR, FLNA, FLRT1, FLRT2, FLRT3, FLT1, FLT3, FLT3LG, FLT4, FLVCR1, FLVCR2, FNDC4, FNDC5, FNDC7, FOLH1, FOLH1B, FOLR1, FOLR2, FPR1, FPR2, FPR3, FRAS1, FREM2, FREM3, FSD2, FSHR, FSTL4, FSTL5, FURIN
18. FUT4, FUT5, FUT6, FXYD1, FXYD2, FXYD3, FXYD4, FXYD5, FXYD6, FXYD7, FZD1, FZD10, FZD2, FZD3, FZD4, FZD5, FZD6, FZD7, FZD8, FZD9, GAA, GABBR1, GABBR2, GABRA1, GABRA2, GABRA3, GABRA4, GABRA5, GABRA6, GABRB1, GABRB2, GABRB3, GABRD, GABRE, GABRG1, GABRG2, GABRG3, GABRP, GABRQ, GABRR1, GABRR2, GABRR3, GAK, GALNT8, GALR1, GALR2, GALR3, GAPT, GAS1, GCGR
19. GDAP1, GDE1, GDPD2, GDPD5, GFRA1, GFRA3, GFY, GGT1, GGT5, GGT7, GHR, GHRHR, GHSR, GIPR, GJA1, GJA10, GJA3, GJA4, GJA5, GJA8, GJA9, GJB1, GJB2, GJB3, GJB4, GJB5, GJB6, GJC1, GJC2, GJC3, GJD2, GJD3, GLDN, GLG1, GLMP, GLP1R, GLP2R, GLRA1, GLRA2, GLRA3, GLRB, GNRHR, GP1BA, GP1BB, GP2, GP5, GP6, GP9, GPA33, GPBAR1
20. GPC1, GPC2, GPC3, GPC4, GPC5, GPER1, GPM6A, GPM6B, GPNMB, GPR101, GPR119, GPR12, GPR132, GPR135, GPR137, GPR137B, GPR137C, GPR139, GPR141, GPR142, GPR143, GPR146, GPR148, GPR149, GPR15, GPR150, GPR151, GPR152, GPR153, GPR155, GPR156, GPR157, GPR158, GPR160, GPR161, GPR162, GPR17, GPR171, GPR173, GPR174, GPR176, GPR179, GPR18, GPR182, GPR183, GPR19, GPR20, GPR21, GPR22, GPR25
21. GPR26, GPR27, GPR3, GPR31, GPR32, GPR33, GPR34, GPR35, GPR37, GPR37L1, GPR39, GPR4, GPR42, GPR45, GPR50, GPR52, GPR55, GPR6, GPR61, GPR62, GPR63, GPR65, GPR68, GPR75, GPR78, GPR82, GPR83, GPR84, GPR85, GPR87, GPR88, GPRC5A, GPRC5B, GPRC5C, GPRC5D, GPRC6A, GRIA1, GRIA2, GRIA3, GRIA4, GRID1, GRID2, GRIK1, GRIK2, GRIK3, GRIK4, GRIK5, GRIN1, GRIN2A, GRIN2B
22. GRIN2C, GRIN2D, GRIN3A, GRM1, GRM2, GRM3, GRM4, GRM5, GRM6, GRM7, GRM8, GRPR, GUCA1B, GUCY2C, GUCY2D, GUCY2F, GYPA, GYPB, GYPC, GYPE, HAS1, HAS2, HAS3, HAVCR1, HAVCR2, HBEGF, HCAR1, HCAR2, HCAR3, HCFC2, HCK, HCN1, HCN2, HCN4, HCRTR1, HCRTR2, HCST, HEPACAM, HEPACAM2, HEPH, HFE, HGSNAT, HHATL, HHLA2, HID1, HJV, HLA-A, HLA-B, HLA-C, HLA-DMA
23. HLA-DMB, HLA-DPA1, HLA-DPB1, HLA-DQA1, HLA-DQA2, HLA-DQB1, HLA-DQB2, HLA-DRA, HLA-DRB1, HLA-DRB5, HLA-E, HLA-F, HLA-G, HPN, HRH1, HRH2, HRH3, HRH4, HS3ST2, HS3ST3A1, HS3ST3B1, HSD17B7, HSPG2, HTR1A, HTR1B, HTR1D, HTR1E, HTR1F, HTR2A, HTR2B, HTR2C, HTR3A, HTR3B, HTR3C, HTR3D, HTR3E, HTR4, HTR5A, HTR6, HTR7, HTT, ICAM1, ICAM2, ICAM3, ICAM4, ICAM5, ICOS, ICOSLG, IER5L, IFITM1
24. IFITM10, IFITM2, IFITM3, IFITM5, IFNAR1, IFNAR2, IFNGR1, IFNGR2, IFNLR1, IFRD1, IGDCC3, IGF1R, IGF2R, IGFLR1, IGSF1, IGSF11, IGSF22, IGSF3, IGSF6, IGSF8, IKBKB, IL10RA, IL10RB, IL11RA, IL12RB1, IL12RB2, IL13RA1, IL13RA2, IL17RA, IL17RB, IL17RC, IL17RD, IL17RE, IL17REL, IL18R1, IL18RAP, IL1R1, IL1R2, IL1RAP, IL1RAPL1, IL1RAPL2, IL1RL1, IL1RL2, IL20RA, IL21R, IL23R, IL27RA, IL2RA, IL2RB, IL2RG
25. IL31RA, IL3RA, IL4R, IL5RA, IL6R, IL6ST, IL7R, IL9R, ILDR1, ILK, IMPG2, INPP5J, INSR, INSRR, INTS12, IRAG1, IRAK1, IRAK2, ISLR, ISLR2, ISM1, ITCH, ITFG1, ITGA1, ITGA11, ITGA2, ITGA2B, ITGA3, ITGA4, ITGA5, ITGA6, ITGA7, ITGA8, ITGA9, ITGAD, ITGAE, ITGAL, ITGAM, ITGAV, ITGAX, ITGB1, ITGB2, ITGB3, ITGB5, ITGB6, ITGB7, ITGB8, ITM2A, ITM2B, ITM2C
26. ITPR1, ITPR2, ITPR3, ITPRIP, IYD, JAG1, JAG2, JAK1, JAK2, JAM2, JAM3, JAML, JKAMP, JPH1, JPH2, JPH3, JTB, KCNA1, KCNA10, KCNA2, KCNA3, KCNA4, KCNA5, KCNA6, KCNA7, KCNB1, KCNB2, KCNC1, KCNC2, KCNC3, KCNC4, KCND1, KCND2, KCND3, KCNE1, KCNE2, KCNE3, KCNE4, KCNE5, KCNF1, KCNG1, KCNG2, KCNG3, KCNG4, KCNH1, KCNH2, KCNH3, KCNH4, KCNH5, KCNH6
27. KCNH7, KCNH8, KCNJ1, KCNJ10, KCNJ11, KCNJ12, KCNJ13, KCNJ14, KCNJ15, KCNJ16, KCNJ18, KCNJ2, KCNJ3, KCNJ4, KCNJ5, KCNJ6, KCNJ8, KCNJ9, KCNK1, KCNK10, KCNK12, KCNK13, KCNK15, KCNK16, KCNK17, KCNK18, KCNK2, KCNK3, KCNK4, KCNK5, KCNK6, KCNK7, KCNK9, KCNMA1, KCNMB1, KCNMB2, KCNMB3, KCNN1, KCNN2, KCNN3, KCNN4, KCNQ1, KCNQ2, KCNQ3, KCNQ4, KCNQ5, KCNS1, KCNS2, KCNS3, KCNT1
28. KCNT2, KCNU1, KCNV1, KCNV2, KDR, KEL, KIAA0319, KIAA1549, KIAA2013, KIDINS220, KIR2DL1, KIR2DL3, KIR2DL4, KIR2DS4, KIR3DL1, KIR3DL2, KIR3DL3, KIRREL1, KIRREL2, KIRREL3, KISS1R, KIT, KITLG, KL, KLRB1, KLRC1, KLRC2, KLRC3, KLRC4, KLRD1, KLRF1, KLRF2, KLRG1, KLRK1, KREMEN2, KRTAP10-10, KRTAP10-2, KRTAP10-9, KRTAP13-4, KRTAP29-1, KRTAP9-1, KRTAP9-3, KRTAP9-7, KRTAP9-8, KRTCAP3, KSR1, KSR2, L1CAM, LAG3, LAIR1
29. LAMA3, LAMA4, LAMC2, LAMP1, LAMP2, LAMP3, LAMP5, LANCL1, LANCL2, LAPTM4A, LAPTM4B, LAT, LAT2, LAX1, LAYN, LCE1B, LCE1C, LCE1D, LCE1E, LCE1F, LCT, LCTL, LDLR, LDLRAD3, LEPR, LEPROTL1, LETM1, LGR4, LGR5, LGR6, LHCGR, LHFPL1, LHFPL2, LHFPL3, LHFPL4, LHFPL5, LHFPL6, LHFPL7, LIFR, LILRA1, LILRA2, LILRA3, LILRA4, LILRA5, LILRA6, LILRB1, LILRB2, LILRB3, LILRB4, LILRB5
30. LIM2, LIME1, LINGO1, LINGO2, LINGO3, LINGO4, LMAN2L, LMBR1, LMBR1L, LMTK2, LMTK3, LNPEP, LPAR1, LPAR2, LPAR3, LPAR4, LPAR5, LPAR6, LRBA, LRCH1, LRCH4, LRFN3, LRFN4, LRIG1, LRIG2, LRP1, LRP10, LRP11, LRP12, LRP2, LRP3, LRP4, LRRC1, LRRC14, LRRC19, LRRC2, LRRC25, LRRC26, LRRC27, LRRC30, LRRC31, LRRC32, LRRC37A3, LRRC37B, LRRC39, LRRC4, LRRC40, LRRC4C, LRRC52, LRRC53
31. LRRC57, LRRC58, LRRC59, LRRC61, LRRC66, LRRC69, LRRC7, LRRC70, LRRC74A, LRRC8D, LRRIQ1, LRRIQ4, LRRK2, LRRN1, LRRN4CL, LRRTM1, LRRTM2, LRRTM3, LRTM2, LSAMP, LSR, LST1, LTB, LTB4R, LTB4R2, LTBR, LTC4S, LTK, LY6D, LY6E, LY6G6C, LY6G6D, LY6G6F, LY75, LY9, LYSMD3, LYSMD4, LYVE1, M6PR, MADCAM1, MADD, MAG, MAGED1, MAGT1, MAL, MAL2, MALL, MALT1, MAMDC4, MAN2A2
32. MARCHF1, MARCHF2, MARCO, MARVELD2, MAS1, MAS1L, MAST2, MAVS, MB21D2, MBOAT7, MC1R, MC2R, MC3R, MC4R, MC5R, MCAM, MCEMP1, MCHR1, MCHR2, MCL1, MCOLN1, MCOLN3, MDGA1, MEGF10, MEGF11, MEGF8, MEN1, MEP1A, MEP1B, MERTK, MET, MFAP3, MFRP, MFSD1, MFSD11, MFSD2A, MFSD2B, MFSD4A, MFSD4B, MFSD5, MFSD6, MGAM, MICA, MICB, MILR1, MINAR2, MIP, MLC1, MLKL, MLNR
33. MMD, MME, MMEL1, MMP14, MMP15, MMP16, MMP17, MMP24, MMP25, MOG, MOSMO, MPEG1, MPIG6B, MPL, MPZ, MPZL1, MPZL2, MPZL3, MR1, MRAP, MRC1, MRGPRD, MRGPRE, MRGPRF, MRGPRG, MRGPRX1, MRGPRX2, MRGPRX3, MRGPRX4, MS4A1, MS4A10, MS4A12, MS4A14, MS4A18, MS4A2, MS4A6E, MSMO1, MSR1, MST1R, MTDH, MTNR1A, MTNR1B, MUC1, MUC13, MUC15, MUC16, MUC17, MUC21, MUC22, MUC4
34. MUCL3, MUSK, MXRA5, MXRA8, MYADM, MYADML2, MYMK, MYO10, MYO15A, MYO5C, MYOF, MYORG, MYPN, NAALAD2, NAALADL1, NAALADL2, NACAD, NAF1, NAGPA, NBEA, NCAM1, NCAM2, NCKAP1L, NCLN, NCMAP, NCR1, NCR2, NCR3, NCR3LG1, NCSTN, NDC1, NDFIP2, NECTIN1, NECTIN2, NECTIN3, NECTIN4, NEO1, NEU1, NFAM1, NFASC, NGFR, NINJ1, NINJ2, NIPAL4, NISCH, NKG7, NLGN1, NLGN2, NLGN3, NLGN4X
35. NLGN4Y, NMBR, NMUR1, NMUR2, NNT, NOTCH1, NOTCH2, NOTCH2NLA, NOTCH3, NOTCH4, NOX1, NOX3, NOX4, NOX5, NPAP1, NPBWR1, NPBWR2, NPC1, NPC1L1, NPFFR1, NPFFR2, NPHP1, NPHS1, NPHS2, NPR1, NPR2, NPR3, NPSR1, NPTN, NPY1R, NPY2R, NPY4R, NPY5R, NR3C1, NRAC, NRCAM, NRG1, NRG3, NRP1, NRP2, NRROS, NRSN1, NRSN2, NRXN1, NRXN2, NRXN3, NT5E, NTRK1, NTRK2, NTRK3
36. NTSR1, NTSR2, NUP210, NUP210L, NYX, OCA2, OCLN, ODF4, ODR4, OLFM1, OLR1, OMG, OPALIN, OPN1LW, OPN1MW, OPN1SW, OPN3, OPN4, OPN5, OPRD1, OPRK1, OPRL1, OPRM1, OR10A2, OR10A3, OR10A4, OR10A5, OR10A6, OR10A7, OR10AD1, OR10AG1, OR10C1, OR10G2, OR10G3, OR10G4, OR10G7, OR10G8, OR10G9, OR10H1, OR10H2, OR10H3, OR10H4, OR10H5, OR10J1, OR10J3, OR10J4, OR10J5, OR10K1, OR10K2, OR10P1
37. OR10Q1, OR10R2, OR10S1, OR10T2, OR10V1, OR10W1, OR10X1, OR10Z1, OR11A1, OR11G2, OR11H1, OR11H12, OR11H2, OR11H4, OR11H6, OR11H7, OR11L1, OR12D2, OR12D3, OR13A1, OR13C2, OR13C3, OR13C4, OR13C5, OR13C8, OR13C9, OR13D1, OR13F1, OR13G1, OR13H1, OR13J1, OR14A16, OR14C36, OR14I1, OR14J1, OR14K1, OR1A1, OR1A2, OR1B1, OR1C1, OR1D2, OR1D4, OR1D5, OR1E1, OR1E2, OR1E3, OR1F1, OR1F12P, OR1G1, OR1I1
38. OR1J1, OR1J2, OR1J4, OR1K1, OR1L1, OR1L3, OR1L4, OR1L6, OR1L8, OR1M1, OR1N1, OR1N2, OR1P1, OR1Q1, OR1S1, OR1S2, OR2A1, OR2A12, OR2A14, OR2A2, OR2A25, OR2A4, OR2A5, OR2A7, OR2AE1, OR2AG1, OR2AG2, OR2AK2, OR2AP1, OR2AT4, OR2B11, OR2B2, OR2B3, OR2B6, OR2C1, OR2C3, OR2D2, OR2D3, OR2F1, OR2F2, OR2G2, OR2G3, OR2G6, OR2H1, OR2H2, OR2J1, OR2J2, OR2J3, OR2K2, OR2L13
39. OR2L2, OR2L3, OR2L5, OR2L8, OR2M2, OR2M3, OR2M4, OR2M5, OR2M7, OR2S2, OR2T1, OR2T10, OR2T11, OR2T12, OR2T2, OR2T27, OR2T29, OR2T3, OR2T33, OR2T34, OR2T35, OR2T4, OR2T5, OR2T6, OR2T7, OR2T8, OR2V1, OR2V2, OR2W1, OR2W3, OR2Y1, OR2Z1, OR3A1, OR3A2, OR3A3, OR4A15, OR4A16, OR4A47, OR4A5, OR4B1, OR4C11, OR4C12, OR4C13, OR4C15, OR4C16, OR4C3, OR4C45, OR4C46, OR4C5, OR4C6
40. OR4D1, OR4D10, OR4D11, OR4D2, OR4D5, OR4D6, OR4D9, OR4E1, OR4E2, OR4F15, OR4F17, OR4F21, OR4F3, OR4F4, OR4F5, OR4F6, OR4K1, OR4K13, OR4K14, OR4K15, OR4K17, OR4K2, OR4K3, OR4K5, OR4L1, OR4M1, OR4M2, OR4N2, OR4N4, OR4N5, OR4P4, OR4Q2, OR4Q3, OR4S1, OR4S2, OR4X1, OR4X2, OR51A2, OR51A4, OR51A7, OR51B2, OR51B4, OR51B5, OR51B6, OR51D1, OR51E1, OR51E2, OR51F1, OR51F2, OR51G1
41. OR51G2, OR51I1, OR51I2, OR51J1, OR51L1, OR51M1, OR51Q1, OR51S1, OR51T1, OR51V1, OR52A1, OR52A5, OR52B2, OR52B4, OR52B6, OR52D1, OR52E1, OR52E2, OR52E4, OR52E5, OR52E6, OR52E8, OR52H1, OR52I1, OR52I2, OR52J3, OR52K1, OR52K2, OR52L1, OR52M1, OR52N1, OR52N2, OR52N4, OR52N5, OR52R1, OR52W1, OR52Z1P, OR56A1, OR56A3, OR56A4, OR56A5, OR56B1, OR56B4, OR5A1, OR5A2, OR5AC1, OR5AC2, OR5AK2, OR5AL1, OR5AN1
42. OR5AP2, OR5AR1, OR5AS1, OR5AU1, OR5B12, OR5B17, OR5B2, OR5B21, OR5B3, OR5C1, OR5D13, OR5D14, OR5D16, OR5D18, OR5F1, OR5G3, OR5H1, OR5H14, OR5H15, OR5H2, OR5H6, OR5I1, OR5J2, OR5K1, OR5K2, OR5K3, OR5K4, OR5L1, OR5L2, OR5M1, OR5M10, OR5M11, OR5M3, OR5M8, OR5M9, OR5P2, OR5P3, OR5T1, OR5T2, OR5T3, OR5V1, OR5W2, OR6A2, OR6B1, OR6B2, OR6B3, OR6C1, OR6C2, OR6C3, OR6C4
43. OR6C6, OR6C65, OR6C68, OR6C70, OR6C74, OR6C75, OR6C76, OR6F1, OR6J1, OR6K2, OR6K3, OR6K6, OR6M1, OR6N1, OR6N2, OR6P1, OR6Q1, OR6S1, OR6T1, OR6V1, OR6X1, OR6Y1, OR7A10, OR7A17, OR7A5, OR7C1, OR7C2, OR7D2, OR7D4, OR7E24, OR7G1, OR7G2, OR7G3, OR8A1, OR8B12, OR8B2, OR8B3, OR8B4, OR8B8, OR8D1, OR8D2, OR8D4, OR8G1, OR8G2P, OR8G3, OR8G5, OR8H1, OR8H2, OR8H3, OR8I2
44. OR8J1, OR8J2, OR8J3, OR8K1, OR8K3, OR8K5, OR8S1, OR8U1, OR8U3, OR8U8, OR8U9, OR9A2, OR9A4, OR9G1, OR9G4, OR9G9, OR9I1, OR9K2, OR9Q1, OR9Q2, ORAI1, ORAI2, ORAI3, OSMR, OSTM1, OTOA, OTOP1, OXER1, OXGR1, OXTR, P2RX1, P2RX2, P2RX3, P2RX4, P2RX5, P2RX6, P2RX7, P2RY1, P2RY10, P2RY11, P2RY12, P2RY13, P2RY14, P2RY2, P2RY4, P2RY6, P2RY8, PAG1, PALLD, PANX2
45. PAQR4, PAQR6, PAQR7, PAQR8, PAQR9, PARM1, PARVA, PCDH1, PCDH10, PCDH11X, PCDH11Y, PCDH12, PCDH15, PCDH17, PCDH18, PCDH19, PCDH20, PCDH7, PCDH8, PCDH9, PCNX2, PDCD1, PDCD1LG2, PDE3A, PDGFRA, PDGFRB, PDGFRL, PDPN, PDZK1IP1, PEAR1, PECAM1, PEMT, PERP, PGAP3, PGAP6, PGRMC1, PGRMC2, PHEX, PHLPP2, PHTF1, PHTF2, PIEZO1, PIGQ, PIGR, PIGU, PIK3C2B, PILRA, PILRB, PIP4P1, PIP4P2
46. PJA1, PJA2, PKD1, PKD1L1, PKD1L2, PKD1L3, PKD2, PKD2L1, PKDREJ, PKHD1, PKHD1L1, PKP3, PLA2R1, PLB1, PLEKHB1, PLGRKT, PLLP, PLP1, PLP2, PLPP1, PLPP2, PLPP3, PLPP6, PLSCR2, PLSCR4, PLVAP, PLXDC1, PLXDC2, PLXNA1, PLXNA2, PLXNA3, PLXNA4, PLXNB1, PLXNB2, PLXNB3, PLXNC1, PLXND1, PMEL, PMP22, PNKD, PNPLA2, PNPLA8, PODXL2, POMK, POR, POTEB3, POTEE, POTEG, PRF1, PRIMA1
47. PRLHR, PRLR, PRNP, PROCR, PROKR1, PROKR2, PROM1, PROM2, PRPH2, PRR12, PRRG1, PRRG2, PRRG3, PRRT2, PRRT4, PRSS48, PRSS8, PSCA, PSEN1, PSG1, PSG11, PSG2, PSG4, PSG5, PSG7, PSG9, PSMD2, PTAFR, PTCH1, PTCH2, PTCHD1, PTCHD4, PTCRA, PTGDR, PTGDR2, PTGER1, PTGER2, PTGER3, PTGER4, PTGFR, PTGFRN, PTGIR, PTGIS, PTH1R, PTH2R, PTK2, PTK2B, PTK7, PTPRA, PTPRB
48. PTPRC, PTPRCAP, PTPRD, PTPRE, PTPRF, PTPRG, PTPRH, PTPRJ, PTPRK, PTPRM, PTPRN, PTPRN2, PTPRR, PTPRS, PTPRT, PTPRU, PTPRZ1, PTTG1IP, PVR, QRFPR, QSOX2, RAB11FIP2, RAB11FIP3, RABAC1, RAET1E, RAET1G, RAET1L, RAF1, RALGPS2, RAMP1, RAMP2, RAMP3, RASA2, RASA3, RASA4, RASGRP4, RCVRN, RECK, RELL1, RELL2, RELT, RET, RFPL2, RFPL3, RFPL4B, RGR, RHAG, RHBDL2, RHBG, RHCE
49. RHCG, RHD, RHO, RIC3, RIPK1, RIPK2, RIPK3, RNF11, RNF111, RNF130, RNF139, RNF141, RNF144B, RNF145, RNF150, RNF167, RNF181, RNF214, RNF215, RNF43, RNF5, ROBO1, ROBO2, ROBO4, ROM1, ROR1, ROR2, ROS1, RP1L1, RRH, RTN4, RTN4R, RTN4RL1, RTP1, RTP2, RTP3, RTP4, RTP5, RXFP1, RXFP2, RXFP3, RXFP4, S1PR1, S1PR2, S1PR3, S1PR4, S1PR5, SAMD5, SCAMP1, SCAMP2
50. SCAMP3, SCAMP5, SCARA5, SCARB1, SCARB2, SCARF1, SCARF2, SCN10A, SCN11A, SCN1A, SCN1B, SCN2A, SCN2B, SCN3A, SCN3B, SCN4A, SCN4B, SCN5A, SCN8A, SCNN1A, SCNN1B, SCNN1D, SCNN1G, SCTR, SCYL3, SDC1, SDC2, SDC3, SDC4, SDCBP, SDK2, SECTM1, SELE, SELP, SELPLG, SEMA4A, SEMA4B, SEMA4C, SEMA4D, SEMA4F, SEMA4G, SEMA5A, SEMA5B, SEMA6A, SEMA6B, SEMA6C, SEMA6D, SEMA7A, SERINC1, SERINC3
51. SERPINB5, SEZ6L2, SF3A2, SFTPC, SFXN1, SGCA, SGCB, SGCD, SGCE, SGCG, SGCZ, SGMS1, SGMS2, SGPL1, SGSM3, SH3BP1, SHANK3, SHISAL1, SHOC2, SI, SIDT1, SIDT2, SIGIRR, SIGLEC1, SIGLEC10, SIGLEC11, SIGLEC12, SIGLEC14, SIGLEC15, SIGLEC16, SIGLEC5, SIGLEC6, SIGLEC7, SIGLEC8, SIGLEC9, SIGLECL1, SIGMAR1, SIRPA, SIRPB1, SIRPD, SIRPG, SIT1, SLAMF1, SLAMF6, SLAMF7, SLAMF8, SLAMF9, SLC10A1, SLC10A2, SLC10A3
52. SLC10A5, SLC10A6, SLC11A1, SLC11A2, SLC12A1, SLC12A2, SLC12A3, SLC12A4, SLC12A5, SLC12A6, SLC12A7, SLC12A8, SLC12A9, SLC13A1, SLC13A2, SLC13A3, SLC13A4, SLC13A5, SLC14A1, SLC14A2, SLC15A1, SLC15A2, SLC15A4, SLC15A5, SLC16A1, SLC16A10, SLC16A11, SLC16A12, SLC16A13, SLC16A14, SLC16A2, SLC16A3, SLC16A4, SLC16A5, SLC16A6, SLC16A7, SLC16A8, SLC16A9, SLC17A1, SLC17A3, SLC17A5, SLC17A7, SLC18A1, SLC18A2, SLC18A3, SLC18B1, SLC19A1, SLC19A2, SLC1A1, SLC1A2
53. SLC1A3, SLC1A4, SLC1A5, SLC1A6, SLC20A1, SLC20A2, SLC22A1, SLC22A10, SLC22A11, SLC22A12, SLC22A13, SLC22A14, SLC22A15, SLC22A16, SLC22A17, SLC22A2, SLC22A23, SLC22A24, SLC22A25, SLC22A3, SLC22A31, SLC22A4, SLC22A5, SLC22A6, SLC22A7, SLC22A8, SLC22A9, SLC23A1, SLC23A2, SLC23A3, SLC24A1, SLC24A2, SLC24A4, SLC26A1, SLC26A10P, SLC26A11, SLC26A2, SLC26A3, SLC26A4, SLC26A5, SLC26A6, SLC26A7, SLC26A8, SLC26A9, SLC27A1, SLC27A4, SLC27A6, SLC28A1, SLC28A2, SLC28A3
54. SLC29A1, SLC29A2, SLC29A3, SLC29A4, SLC2A1, SLC2A10, SLC2A11, SLC2A12, SLC2A13, SLC2A14, SLC2A2, SLC2A3, SLC2A4, SLC2A5, SLC2A6, SLC2A7, SLC2A8, SLC2A9, SLC30A1, SLC30A4, SLC30A5, SLC30A8, SLC31A1, SLC34A1, SLC34A2, SLC34A3, SLC36A1, SLC36A2, SLC37A1, SLC37A4, SLC38A1, SLC38A2, SLC38A3, SLC38A4, SLC38A5, SLC38A6, SLC38A7, SLC38A8, SLC39A1, SLC39A10, SLC39A12, SLC39A14, SLC39A2, SLC39A3, SLC39A4, SLC39A5, SLC39A6, SLC39A7, SLC39A8, SLC39A9
55. SLC3A1, SLC3A2, SLC40A1, SLC41A1, SLC41A2, SLC41A3, SLC43A1, SLC44A1, SLC44A2, SLC44A4, SLC44A5, SLC45A1, SLC45A2, SLC45A3, SLC46A1, SLC46A2, SLC46A3, SLC47A1, SLC47A2, SLC49A3, SLC49A4, SLC4A1, SLC4A10, SLC4A11, SLC4A2, SLC4A3, SLC4A4, SLC4A5, SLC4A7, SLC4A8, SLC4A9, SLC50A1, SLC51A, SLC51B, SLC52A1, SLC52A2, SLC52A3, SLC5A1, SLC5A10, SLC5A11, SLC5A12, SLC5A2, SLC5A3, SLC5A4, SLC5A5, SLC5A6, SLC5A7, SLC5A8, SLC5A9, SLC67A1
56. SLC6A1, SLC6A11, SLC6A12, SLC6A13, SLC6A14, SLC6A15, SLC6A16, SLC6A17, SLC6A18, SLC6A19, SLC6A2, SLC6A20, SLC6A3, SLC6A4, SLC6A5, SLC6A6, SLC6A7, SLC6A8, SLC6A9, SLC7A1, SLC7A10, SLC7A11, SLC7A13, SLC7A14, SLC7A2, SLC7A3, SLC7A4, SLC7A5, SLC7A6, SLC7A7, SLC7A8, SLC7A9, SLC8A1, SLC8A2, SLC8A3, SLC8B1, SLC9A1, SLC9A2, SLC9A3, SLC9A4, SLC9A5, SLC9A6, SLC9A8, SLC9C1, SLC9C2, SLCO1A2, SLCO1B1, SLCO1B3, SLCO1B7, SLCO1C1
57. SLCO2A1, SLCO2B1, SLCO3A1, SLCO4A1, SLCO4C1, SLCO5A1, SLCO6A1, SLITRK1, SLITRK2, SLITRK3, SLITRK4, SLITRK5, SLITRK6, SLMAP, SMAGP, SMIM13, SMIM9, SMO, SMPD2, SMPD3, SMPD4, SNHG28, SNPH, SOAT2, SORCS1, SORCS2, SORCS3, SORL1, SORT1, SPACA4, SPAM1, SPATA9, SPHK1, SPINT2, SPRED2, SPRED3, SPRY1, SPRY2, SPRY3, SPTY2D1, SQLE, SRC, SSPN, SSTR1, SSTR2, SSTR3, SSTR4, SSTR5, ST14, ST3GAL3
58. STAB1, STAB2, STARD3NL, STEAP2, STEAP4, STIM1, STIM2, STOM, STOML1, STOML3, STON2, STRA6, STT3A, STX12, STX1A, STX1B, STX2, STX3, STX4, STX6, STX8, SUCNR1, SUSD1, SV2B, SV2C, SVEP1, SVOP, SVOPL, SYK, SYMPK, SYNDIG1, SYNDIG1L, SYNE2, SYNGR1, SYNGR2, SYNGR3, SYNGR4, SYNJ2, SYPL1, SYT12, SYT13, SYT14, SYT16, SYT17, SYT2, SYT5, SYT8, SYT9, TAAR1, TAAR2
59. TAAR3P, TAAR5, TAAR6, TAAR8, TAAR9, TACR1, TACR2, TACR3, TACSTD2, TAFAZZIN, TAP1, TAPBP, TAPBPL, TARM1, TAS1R1, TAS1R2, TAS1R3, TAS2R1, TAS2R10, TAS2R13, TAS2R14, TAS2R16, TAS2R19, TAS2R20, TAS2R3, TAS2R30, TAS2R31, TAS2R38, TAS2R39, TAS2R4, TAS2R40, TAS2R41, TAS2R42, TAS2R43, TAS2R45, TAS2R46, TAS2R5, TAS2R50, TAS2R60, TAS2R7, TAS2R8, TAS2R9, TBXA2R, TCIRG1, TCP11, TECTB, TEK, TENM1, TENM3, TEX14
60. TEX264, TFR2, TFRC, TGFA, TGFBR1, TGFBR2, TGFBR3, TGFBR3L, TGOLN2, THBD, THSD1, THSD7A, THY1, TIE1, TIGIT, TIMD4, TIMM17B, TLCD1, TLCD2, TLCD3A, TLCD3B, TLCD5, TLR1, TLR10, TLR2, TLR3, TLR4, TLR5, TLR6, TLR7, TLR8, TM4SF1, TM4SF18, TM4SF4, TM4SF5, TM7SF3, TM9SF1, TM9SF3, TMC1, TMC2, TMC3, TMED1, TMED10, TMED2, TMEFF1, TMEFF2, TMEM100, TMEM102, TMEM109, TMEM11
61. TMEM114, TMEM115, TMEM116, TMEM121, TMEM121B, TMEM123, TMEM125, TMEM127, TMEM131L, TMEM132A, TMEM132B, TMEM132C, TMEM132D, TMEM132E, TMEM140, TMEM145, TMEM150A, TMEM150B, TMEM150C, TMEM151B, TMEM154, TMEM156, TMEM160, TMEM163, TMEM168, TMEM169, TMEM171, TMEM175, TMEM178A, TMEM179, TMEM179B, TMEM183BP, TMEM192, TMEM196, TMEM198, TMEM200A, TMEM200B, TMEM200C, TMEM202, TMEM204, TMEM209, TMEM219, TMEM220, TMEM221, TMEM222, TMEM233, TMEM235, TMEM238, TMEM243, TMEM248
62. TMEM25, TMEM252, TMEM253, TMEM255A, TMEM255B, TMEM259, TMEM267, TMEM278, TMEM37, TMEM44, TMEM47, TMEM51, TMEM54, TMEM59, TMEM63A, TMEM63B, TMEM67, TMEM69, TMEM74B, TMEM79, TMEM81, TMEM82, TMEM88, TMEM8B, TMEM9, TMEM91, TMEM92, TMEM94, TMEM98, TMEM9B, TMIE, TMIGD1, TMIGD2, TMIGD3, TMPPE, TMPRSS11B, TMPRSS11D, TMPRSS12, TMPRSS2, TMPRSS3, TMPRSS4, TMPRSS5, TMPRSS6, TMPRSS7, TMPRSS9, TMX1, TNF, TNFRSF10B, TNFRSF10C, TNFRSF10D
63. TNFRSF12A, TNFRSF13B, TNFRSF13C, TNFRSF14, TNFRSF17, TNFRSF18, TNFRSF19, TNFRSF1A, TNFRSF1B, TNFRSF21, TNFRSF25, TNFRSF4, TNFRSF8, TNFRSF9, TNFSF10, TNFSF11, TNFSF12, TNFSF13, TNFSF13B, TNFSF14, TNFSF15, TNFSF18, TNFSF4, TNFSF8, TNFSF9, TNMD, TPBG, TPBGL, TPCN1, TPO, TPTE, TRABD, TRABD2A, TRABD2B, TRARG1, TRAT1, TREM1, TREM2, TREML1, TREML2, TREML4, TRHDE, TRHR, TRIM14, TRIM27, TRIM38, TRIM39, TRIM68, TRIML2, TRPA1
64. TRPC1, TRPC3, TRPC4, TRPC5, TRPC6, TRPC7, TRPM1, TRPM2, TRPM3, TRPM4, TRPM5, TRPM6, TRPM7, TRPM8, TRPV1, TRPV2, TRPV3, TRPV4, TRPV5, TRPV6, TSC2, TSHR, TSKU, TSPAN1, TSPAN31, TSPAN6, TSPAN7, TSPAN8, TSPAN9, TTMP, TTYH1, TTYH2, TTYH3, TYRO3, TYROBP, UBIAD1, UBN2, ULBP1, ULBP2, ULBP3, UMOD, UMODL1, UNC5A, UNC5B, UNC5C, UNC5CL, UNC5D, UNC93A, UNC93B1, UPK1A
65. UPK1B, UPK2, UPK3A, UPK3BL1, UTS2R, VAMP1, VAMP2, VAMP3, VAMP5, VAMP7, VAMP8, VANGL1, VANGL2, VAPA, VAPB, VASN, VEZT, VIPR1, VIPR2, VLDLR, VMP1, VN1R1, VN1R2, VN1R3, VN1R4, VN1R5, VNN1, VNN2, VPS13B, VSIG1, VSIG10L, VSIG2, VSIG4, VSIG8, VSIR, VSNL1, VSTM1, VSTM2A, VSTM2B, VSTM2L, VSTM5, VTA1, VTCN1, WSCD1, WSCD2, XCR1, XG, XK, XKR3, XKR4
66. XKR6, XKR7, XKR8, XKR9, XKRX, XKRY, XPNPEP2, XPR1, XRRA1, YIPF3, ZACN, ZAN, ZAP70, ZC3H4, ZCCHC14, ZDHHC23, ZFYVE27, ZNRF3, ZP1, ZP2, ZP3, ZP4, ZSWIM2

Category: plasma membrane